LSP1 (Homo sapiens): relations recorded in PhosphoSitePlus

LSP1 has its phosphorylation controlled by MAPKAPK2 [PMID 8995217, 17001009, 17481585, 19367720, 19413330, 20058876 and 18 more].